SLC8A1: pathway-derived functional interactions
Reactome functional interaction network. Organism: Homo sapiens.

- SLC8A1 is acted on by [activation] SRI.
- SLC8A1 is functionally linked, without direction, to [same reaction] CALM3.